AP-2
Organism: Homo sapiens
Source: Lambert2018, binding domain

Members (5):
1. TFAP2A, TFAP2B, TFAP2C, TFAP2D, TFAP2E